MntR regulon
Macrococcus caseolyticus JCSC5402, RegPrecise 3

Biological process: Manganese homeostasis
Effector: Manganese ion, (Mn2+)
Regulator family: DtxR
Regulator locus tag: MCCL_0096
Regulog: MntR - Staphylococcaceae
Regulator type: Transcription factor
Regulation mode: repressor
Size: 4 genes in 2 operons
Method: comparative genomics reconstruction; positions are relative to the first gene's start codon

Regulated operons:
Operon mntH
  Site: TTTTTAGGTTGCCCTAAAGA at -52 (score 5.7)
  mntH (MCCL_0368): Mn2+/Fe2+ transporter, NRAMP family
Operon mntA-mntB-mntC
  Site: AGTTTAGGTTTGCCTAAAAT at -52 (score 5.9)
  mntA (MCCL_0095): manganese ABC transport system ATPase component MntA
  mntB (MCCL_0094): manganese ABC transport system membrane protein MntB
  mntC (MCCL_0093): manganese ABC transport system substrate-binding protein MntC
